Compound: 5-Dehydro-6-demethoxyfumagillol
KEGG compound C22629
Also called: 5-Keto-demethoxyfumagillol

Properties:
  Formula: C15H22O3
  Exact mass: 250.1569
  Mol weight: 250.33

Reactions:
  (+)-exo-beta-Bergamotene + 2 [Reduced NADPH---hemoprotein reductase] + 3 Oxygen <=> 5-Dehydro-6-demethoxyfumagillol + 2 [Oxidized NADPH---hemoprotein reductase] + 3 H2O (R13117, EC 1.14.14.184)
  (3S)-3-[2-Methyl-3-(3-methylbut-2-en-1-yl)oxiran-2-yl]-4-methylidenecyclohexan-1-one + [Reduced NADPH---hemoprotein reductase] + Oxygen <=> 5-Dehydro-6-demethoxyfumagillol + [Oxidized NADPH---hemoprotein reductase] + H2O (R13120, EC 1.14.14.184)
  5-Dehydro-6-demethoxyfumagillol + 2-Oxoglutarate + Oxygen <=> 5-Dehydro-6-demethoxy-6-hydroxyfumagillol + Succinate + CO2 (R13122, EC 1.14.11.82)

Pathways:
  Biosynthesis of various antibiotics (map00998)
  Metabolic pathways (map01100)
  Biosynthesis of secondary metabolites (map01110)

Modules:
  Fumagillin biosynthesis, farnesyl-PP => fumagillin (M00969)
